Organism: Acidiphilium rubrum

Member: Magnesium-chelatase 38 kDa subunit, gene bchI, UniProt Q9WXA9, EC 6.6.1.1
  protoporphyrin IX + Mg(2+) + ATP + H2O = Mg-protoporphyrin IX + ADP + phosphate + 3 H(+) [RHEA:13961]
  Function: Involved in bacteriochlorophyll biosynthesis; introduces a magnesium ion into protoporphyrin IX to yield Mg-protoporphyrin IX.

Pathway: bacteriochlorophyll biosynthesis (porphyrin-containing compound metabolism) in Acidiphilium rubrum.
